# SepSecS-tRNASec complex
Organism: Homo sapiens
Complex Portal accession: CPX-26538
Also called: Selenocysteinyl-tRNA(Sec) synthase complex; Selenocysteine synthase complex
Assembly: Homotetramer

O-phosphoseryl-tRNA:selenocysteinyl-tRNA synthase (SepSecS) complex. SepSecS catalyzes the terminal reaction of selenocysteine; SepSecS converts a phosphoseryl (Sep) group into the selenocysteinyl (Sec) moiety in a process which requires selenocysteine tRNA (tRNASec) and the cofactor, pyridoxal-5-phosphate (PLP). Sec-tRNASec, the product of SepSecS catalysis, is an obligate substrate for selenoprotein synthesis, implying that the catalytic activity of SepSecS is crucial for selenoproteome integrity.

Properties: Complex formation is enthalpically driven by electrostatic interactions between tRNA-Sec's acceptor T-Psi-C- and variable arms and the SepSecS's alpha helices 1 and 14. tRNA binding to SepSecS is thought to be a prerequisite for achieving catalytic activity through conformational changes. Two SepSecS homodimers, one catalytically active and one noncatalytic, form a tetramer through interactions between the N-terminal alpha1-loop-alpha2 motifs. The catalytic dimer's Arg-398 is critical for tRNA-Sec recognition.

Gene Ontology: cytosol (GO:0005829); O-phosphoseryl-tRNA(Sec) selenium transferase activity (GO:0098621); selenocysteine biosynthetic process (GO:0016260); transferase complex (GO:1990234)

Components:
pyridoxal 5'-phosphate(2-) (CHEBI:597326), 4 copies
SEPSECS (O-phosphoseryl-tRNA(Sec) selenium transferase, UniProt Q9HD40), 4 copies
RNA URS00001DA281_9606, 2 copies

Disease: Implicated in Pontocerebellar hypoplasia 2D (PCH2D; OMIM:613811), a progressive cerebellocerebral atrophy (PCCA), caused by homozygous or compound heterozygous mutation in the SEPSECS gene on chromosome 4p15. The disorder is characterized by postnatal onset of progressive atrophy of the cerebrum and cerebellum, microcephaly, profound intellectual disability, spasticity, and variable seizures.
EC: 2.9.1.2
Rhea reactions: RHEA:25041
Reactome: R-HSA-5357718
PDB structures: 4ZDP, 4ZDL, 4ZDO, 8G9Z, 3HL2
Evidence: physical interaction evidence used in manual assertion (ECO:0000353); wwpdb:7MDL
References: PMID 27576344, PMID 36929010, PMID 19608919